Pyridoxal 5'-phosphate salvage in Ehrlichia canis (strain Jake)

Class: Cofactor metabolism

Sub-pathway: pyridoxal 5'-phosphate from pyridoxamine 5'-phosphate
Step 1 of 1: Pyridoxine/pyridoxamine 5'-phosphate oxidase, gene pdxH (Ecaj_0183), UniProt Q3YSS1, EC 1.4.3.5
  pyridoxamine 5'-phosphate + O2 + H2O = pyridoxal 5'-phosphate + H2O2 + NH4(+) [RHEA:15817]
  pyridoxine 5'-phosphate + O2 = pyridoxal 5'-phosphate + H2O2 [RHEA:15149]
  Cofactors: FMN
  Function: Catalyzes the oxidation of either pyridoxine 5'-phosphate (PNP) or pyridoxamine 5'-phosphate (PMP) into pyridoxal 5'-phosphate (PLP).
  Evidence for the pathway: by sequence model

Sub-pathway: pyridoxal 5'-phosphate from pyridoxine 5'-phosphate
Step 1 of 1: Pyridoxine/pyridoxamine 5'-phosphate oxidase, gene pdxH (Ecaj_0183), UniProt Q3YSS1, EC 1.4.3.5
  pyridoxamine 5'-phosphate + O2 + H2O = pyridoxal 5'-phosphate + H2O2 + NH4(+) [RHEA:15817]
  pyridoxine 5'-phosphate + O2 = pyridoxal 5'-phosphate + H2O2 [RHEA:15149]
  Cofactors: FMN
  Evidence for the pathway: by sequence model
